Class: protein

Ligands:
1. Approved drug: itolizumab (antibody, binding, selective; pKi 7.2; human; PMID 18707547)

Target: CD6
Family: CD molecules
Genes: human CD6; mouse Cd6; rat Cd6